MNXR177206: RXN-8369.c

Reaction: 1,2-di-(9Z,12Z,15Z-octadecatrienoyl)-3-beta-D-galactosyl-sn-glycerol = 1-(9Z,12Z,15Z-octadecatrienoyl)-2-acyl-3-[beta-D-galactosyl]-sn-glycerol
Not balanced or not checked.
Compounds:
- 1,2-di-(9Z,12Z,15Z-octadecatrienoyl)-3-beta-D-galactosyl-sn-glycerol (MNXM62080; slm:000500548), C45H74O10, charge 0, SMILES CC/C=C\C/C=C\C/C=C\CCCCCCCC(=O)OC[C@H](CO[C@@H]1O[C@H](CO)[C@H](O)[C@H](O)[C@H]1O)OC(=O)CCCCCCC/C=C\C/C=C\C/C=C\CC
- 1-(9Z,12Z,15Z-octadecatrienoyl)-2-acyl-3-[beta-D-galactosyl]-sn-glycerol (MNXM9572; chebi:167128), C28H45O10*, charge 0, SMILES [*]C(=O)O[C@H](COC(=O)CCCCCCC/C=C\C/C=C\C/C=C\CC)CO[C@@H]1O[C@H](CO)[C@H](O)[C@H](O)[C@H]1O
EC numbers: 1.14.99.-

The same reaction in each source database:
- ModelSEED rxn24871 (RXN-8369.c): 1-18:3-2-18:2-monogalactosyldiacylglycerol = 2 H+ + 1,2-(9Z,12Z,15Z-octadecatrienoyl)-3-O-beta-D-galactosyl-sn-glycerol
- ModelSEED rxn24872 (RXN-8369.d): 1-18:3-2-18:2-monogalactosyldiacylglycerol = 2 H+ + 1,2-(9Z,12Z,15Z-octadecatrienoyl)-3-O-beta-D-galactosyl-sn-glycerol
